Target: ADH6
Organism: Homo sapiens
Identifier: P28332
Protein name: Alcohol dehydrogenase 6

Regulation collected from pathway and interaction resources:
- SP1 (Transcription factor Sp1) induces transcription of ADH6 [RegNetwork, TRED, TRRUST, DoRothEA confidence A; PMID 12004059]
- Transcription factors without a cited paper, each regulates transcription of ADH6: E2F1 [PAZAR, RegNetwork, TRED, DoRothEA confidence A]

Intercellular roles and location: intracellular